Reaction: CTP:D-ribitol-5-phosphate cytidylyltransferase
KEGG reaction R02921

## Equation
CTP + D-Ribitol 5-phosphate <=> Diphosphate + CDP-ribitol

## Compounds
Diphosphate (C00013, H4P2O7)
CTP (C00063, C9H16N3O14P3)
CDP-ribitol (C00789, C14H25N3O15P2)
D-Ribitol 5-phosphate (C01068, C5H13O8P)

## Substrate-product pairs
CDP-ribitol / D-Ribitol 5-phosphate (RC00002)

## Pathways
Pentose and glucuronate interconversions (map00040)
Mannose type O-glycan biosynthesis (map00515)
Metabolic pathways (map01100)

## Modules
O-glycan biosynthesis, mannose type (core M3) (M00872)

## Enzymes
D-ribitol-5-phosphate cytidylyltransferase (EC 2.7.7.40)

## Orthologs
D-ribitol-5-phosphate cytidylyltransferase (tarI, K21030)
D-ribitol-5-phosphate cytidylyltransferase (ISPD, K21031): human CRPPA
ribitol-5-phosphate 2-dehydrogenase (NADP+) / D-ribitol-5-phosphate cytidylyltransferase (bcs1, K21681)

## Cross-references
RHEA: 12459
